Pathway figure: Hypothetic mechanisms of cancer therapy-induced HSC senescence and LT-BM injury and potential strategies for therapeutic intervention
Paper: Hematopoietic stem cell senescence and cancer therapy-induced long-term bone marrow injury. Lijian Shao, et al. Transl Cancer Res. ;2(5):397-411. PMC3941916, F2

Caption: Hypothetic mechanisms of cancer therapy-induced HSC senescence and LT-BM injury and potential strategies for therapeutic intervention. IR and chemotherapy may increase the production of ROS by NOXs and/or mitochondria via activation of the mTOR-HIF1 pathway in HSCs. ROS can induce HSC senescence by stimulating the p38 pathway and/or activating the p53-p21 pathway via induction of DSBs. Both pathways could converge at p16/Arf for the induction of HSC senescence. Therefore, mTOR and NOX inhibitors and selective antioxidants may have the potential to prevent and mitigate cancer therapy-induced HSC senescence and LT-BM injury. HSC, hematopoietic stem cell; LT-BM injury, long-term bone marrow injury; IR, ionizing radiation; ROS, reactive oxygen species; NOXs, NADPH oxidases; mTOR, mammalian target of rapamycin; HIF1, hypoxic-inducible factor-1; DSBs, DNA double strand breaks.
